A lipid-related gene of Arabidopsis thaliana (LIPID MAPS Proteome Database).

GO function: oxidoreductase activity, acting on paired donors, with oxidation of a pair of donors resulting in the reduction of molecular oxygen to two molecules of water (IEA)
GO process: lipid metabolic process (IEA)
Domains: Fatty acid desaturase, type 1; Protein of unknown function DUF3474

The entry described above is FAD8, fatty acid desaturase 8 (Arabidopsis thaliana).